LINC01776 (Homo sapiens): relations recorded in Comparative Toxicogenomics Database

LINC01776 is affected by bisphenol A [PMID 31601247].